Relations of Saccharomyces cerevisiae R-S-Alanylglycine in KEGG, through Pathway Commons
The pairs below are inferred automatically from reactions and complexes. Any citations are for those, not for the pair itself.

R-S-Alanylglycine is produced from S-substitued glutathione.